A compound

[Properties]
  Formula: C23H34O3
  Exact mass: 358.2508
  Mol weight: 358.5143

This compound is 17beta-Hydroxy-7alpha-methylandrost-4-en-3-one propionate.
KEGG compound C15374
Also called: 7alpha-Methyltestosterone propionate

[Cross-references]
  PubChem: 17396371
  ChEBI: 79876
  NIKKAJI: J2.794.268G
